Pathway figure: Response of heterogeneous ribonuclear proteins (hnRNP) to ionizing radiation and their involvement in DNA damage repair
Paper: Response of heterogeneous ribonuclear proteins (hnRNP) to ionizing radiation and their involvement in DNA damage repair. Benjamin Haley, et al. Int J Radiat Biol. ;85(8):643-655. PMC2785495, F2
Candidate Homo sapiens genes, from OCR of the figure and alias matching: RAD51, RPA1, RPA2, RPA3, IGKV2-29, HNRNPC, HNRNPDL, MPEG1, FUS

Caption: HR repairs DSB using the broken strand’s sister chromatid as a template. As opposed to NHEJ, HR may restore the complete sequence information for damaged genes. However, an excess of HR may lead to gross chromosomal rearrangements. a.) Many forms of stress including UV and IR are known to induce A18 hnRNP which exports RPA transcripts to the cytoplasm (). Cytoplasmic localization likely induces RPA which would facilitate HR. b.) Kuroda’s group has found evidence that hnRNP P2 promotes homologous repair in mice through an unknown mechanism. The authors suggest that hnRNP P2 may provide an RNA template for HR (). c.) A simplified view of the HR pathway details the roles of Rad51 and RPA in preparing the damaged DNA for restoration using the sister chromatid as a template ().
